Automatic matches of the figure's words to Homo sapiens gene names (unchecked): HLA-DRB1, NDUFA13, TBK1

Caption: Role of TBK1 in key mechanisms of inflammation-associated diseases. Inflammation is a central link in the pathogenesis and clinical manifestations of a variety of inflammation-associated diseases. TBK1 plays a key role in a variety of inflammation-associated diseases by linking inflammation to immunity, metabolism, or oncogenesis through the activation of various signaling pathways and the regulation of immune cell function
Paper: TANK-Binding Kinase 1 in the Pathogenesis and Treatment of Inflammation-Related Diseases. Lu Hui, et al. Int J Mol Sci. 2025 Mar;26(5). PMC11900955, F2
Pathway figure: TBK1 in key mechanisms of inflammation-associated diseases
